Organism: Homo sapiens

Regulation collected from pathway and interaction resources:
1. Binding partners, no direction known: FECH [HINT, HPRD, IntAct; PMID 12480705, 30765471]

Intercellular roles and location: intracellular, receptor, transmembrane

Target: ABCB7
Identifier: O75027
Protein name: Iron-sulfur clusters transporter ABCB7, mitochondrial